ARHGEF25 (Rho guanine nucleotide exchange factor (GEF) 25)
Signalling relations curated in SPIKE. Organism: Homo sapiens.

- Member of: ARHGEFs (family)